Bsub-Spore-Coat (SEED subsystem)

Functional roles, each with the reactions it catalyses.

Manganese superoxide dismutase (EC 1.15.1.1)
  2 H+ + 2 O2- => O2 + H2O2 (rxn00206)

Class: Dormancy and Sporulation